Kinase: MARK1 (microtubule affinity regulating kinase 1)
Species: Homo sapiens
Database: PhosphoSitePlus kinase-substrate dataset
Notation: residue and position, then seven residues on each side, with modifiable residues in lower case

Substrates (4):
- DIXDC1 (DIX domain containing 1): S381 SKLPHSQsSPTVSST (in vivo); S592 SKLPHsQssPTVSST (in vivo)
- TNK1 (tyrosine kinase non receptor 1): S502 RMKGIsRsLEsVLsL (in vitro)
- FEZ1 (fasciculation and elongation protein zeta 1): S58 SEIISFKsMEDLVNE in FEZ (in vivo and in vitro)
- MAPT (microtubule associated protein tau): S262 NVKskIGstENLkHQ in Tubulin-binding (in vitro, rat kinase); S324 kVTskCGsLGNIHHk in Tubulin-binding (in vitro, rat kinase); S293 NVQskCGsKDNIkHV in Tubulin-binding (in vitro, rat kinase); S356 rVQskIGsLDNItHV in Tubulin-binding (in vitro, rat kinase); T231 KKVAVVRtPPKsPss (in vitro); S320 VDLskVTskCGsLGN in Tubulin-binding (in vitro); S396 GAEIVyKsPVVsGDt (in vitro); S262 NVKskIGstENLkHQ in Tubulin-binding (in vivo and in vitro); S324 kVTskCGsLGNIHHk in Tubulin-binding (in vitro); S293 NVQskCGsKDNIkHV in Tubulin-binding (in vitro); S356 rVQskIGsLDNItHV in Tubulin-binding (in vitro); S422 GsIDMVDsPQLAtLA (in vitro); S305 kHVPGGGsVQIVykP in Tubulin-binding (in vitro)
